Pathway: L-leucine biosynthesis
Organism: Gluconacetobacter diazotrophicus (strain ATCC 49037 / DSM 5601 / CCUG 37298 / CIP 103539 / LMG 7603 / PAl5)

Class: Amino-acid biosynthesis

Sub-pathway: L-leucine from 3-methyl-2-oxobutanoate
Step 2 of 4: 3-isopropylmalate dehydratase small subunit, gene leuD (GDI3086), UniProt A9HS54, EC 4.2.1.33
  (2R,3S)-3-isopropylmalate = (2S)-2-isopropylmalate [RHEA:32287]
  Evidence for the pathway: by sequence model
